LINC01029 (Homo sapiens): relations recorded in Comparative Toxicogenomics Database

LINC01029 is affected by aflatoxin B1 [PMID 30157460].